CHFR (checkpoint with forkhead and ring finger domains)
Pongo abelii, UbiBrowser, known E3 ligase substrates

E3 family: RING

Substrates (1):
- HDAC1 (histone deacetylase 1): PMID 22199232
